Synechococcus elongatus PCC 7942: enzymatic reactions outside pathways, EC 1.12

Source: SynelCyc

Reactions:
- an oxidized factor 420 + H2 <=> a reduced factor 420 (EC 1.12.98.1; COENZYME-F420-HYDROGENASE-RXN)
   enzyme: coenzyme F420 hydrogenase, encoded by frhB (SYNPCC7942_1359)
